Calcium (part 2 of 4)
Rattus norvegicus, Comparative Toxicogenomics Database, MeSH D002118

- Calcium deficiency inhibits the reaction [INS1 protein results in increased activity of SLC2A1 protein] (PMID 10970766)
- Nimodipine inhibits the reaction [KCNH2 protein affects the abundance of Calcium] (PMID 11040061)
- KCNMA1 mRNA alternative form results in increased susceptibility to Calcium (PMID 28090300)
- Calcium deficiency inhibits the reaction [KHSRP protein binds to PTH 3' UTR] (PMID 18583400)
- Calcium affects the reaction [KNG1 protein results in increased secretion of Excitatory Amino Acid Agents] (PMID 8592139)
- LIF protein results in increased abundance of Calcium (PMID 11073891)
- [Calcium co-treated with Calcitriol] affects the expression of LYPLA1 mRNA (PMID 15913539)
- Calcium deficiency inhibits the reaction [Carbachol results in increased phosphorylation of and results in increased activity of MAPK1 protein] (PMID 16877402)
- Calcium deficiency inhibits the reaction [Carbachol results in increased phosphorylation of and results in increased activity of MAPK3 protein] (PMID 16877402)
- [[Calcium results in increased activity of MYLK protein] which results in increased phosphorylation of MYL9 protein] which results in decreased secretion of REN protein (PMID 9618396)
- [Escin affects the susceptibility to Calcium] which results in increased phosphorylation of MYL9 protein (PMID 29660437)
- Glycodeoxycholic Acid inhibits the reaction [[Escin affects the susceptibility to Calcium] which results in increased phosphorylation of MYL9 protein] (PMID 29660437)
- Y 27632 inhibits the reaction [[Escin affects the susceptibility to Calcium] which results in increased phosphorylation of MYL9 protein] (PMID 29660437)
- [Calcium co-treated with Calcitriol] affects the expression of NDUFS1 mRNA (PMID 15913539)
- Calcium affects the reaction [diphenylditelluride results in increased phosphorylation of NEFL protein] (PMID 21879721)
- calpeptin inhibits the reaction [Calcium results in increased degradation of NEFL protein] (PMID 11071371)
- Indomethacin inhibits the reaction [Calcium results in increased degradation of NEFL protein] (PMID 11071371)
- Calcium affects the reaction [diphenylditelluride results in increased phosphorylation of NEFM protein] (PMID 21879721)
- cadmium acetate inhibits the reaction [NGF protein results in increased uptake of Calcium] (PMID 1374475)
- Cadmium inhibits the reaction [NGF protein results in increased uptake of Calcium] (PMID 1374475)
- calmidazolium inhibits the reaction [NGF protein results in increased uptake of Calcium] (PMID 1374475)
- Fluphenazine inhibits the reaction [NGF protein results in increased uptake of Calcium] (PMID 1374475)
- [NGF protein co-treated with 3-Pyridinecarboxylic acid, 1,4-dihydro-2,6-dimethyl-5-nitro-4-(2-(trifluoromethyl)phenyl)-, Methyl ester] results in increased uptake of Calcium (PMID 1374475)
- [NGF protein co-treated with Adenosine Triphosphate] results in increased uptake of Calcium (PMID 1374475)
- NGF protein results in increased uptake of Calcium (PMID 1374475)
- Nifedipine inhibits the reaction [NGF protein results in increased uptake of Calcium] (PMID 1374475)
- Okadaic Acid promotes the reaction [NGF protein results in increased uptake of Calcium] (PMID 1374475)
- Staurosporine inhibits the reaction [NGF protein results in increased uptake of Calcium] (PMID 1374475)
- [Tamoxifen results in increased abundance of Calcium] which results in increased activity of NOA1 protein (PMID 17283165)
- NOS3 protein affects the susceptibility to Calcium (PMID 19380615)
- Ammonia inhibits the reaction [NPPC protein results in increased uptake of Calcium] (PMID 18222015)
- Nimodipine inhibits the reaction [NPPC protein results in increased uptake of Calcium] (PMID 18222015)
- NPPC protein results in increased uptake of Calcium (PMID 18222015)
- KT 5720 inhibits the reaction [NUCB2 protein results in increased import of Calcium] (PMID 17627999)
- [Calcium affects the activity of and affects the localization of STIM1 protein] which affects the activity of ORAI1 protein (PMID 23212906)
- [Thapsigargin results in increased transport of Calcium] which results in increased secretion of OXT protein (PMID 22028774)
- [N(6)-methyl-2'-deoxyadenosine 3',5'-diphosphate binds to and results in decreased activity of P2RY1 protein] inhibits the reaction [Adenosine Triphosphate results in increased uptake of Calcium] (PMID 16973929)
- [Adenosine Triphosphate results in increased activity of P2RY2 protein] which results in increased uptake of Calcium (PMID 17003265)
- Go 6976 promotes the reaction [P2RY2 protein results in increased uptake of Calcium] (PMID 17003265)
- Tetradecanoylphorbol Acetate inhibits the reaction [P2RY2 protein results in increased uptake of Calcium] (PMID 17003265)
- [Calcium co-treated with Calcitriol] affects the expression of P4HB mRNA (PMID 15913539)
- [Calcium co-treated with Calcitriol] affects the expression of PASK mRNA (PMID 15913539)
- PIK3CB protein affects the transport of Calcium (PMID 11597992)
- Calcium inhibits the reaction [Phenylephrine results in decreased activity of PKLR protein] (PMID 747652)
- PLA2G2A protein results in increased uptake of Calcium (PMID 15695168)
- 6-(bromomethylene)tetrahydro-3-(1-naphthaleneyl)-2H-pyran-2-one inhibits the reaction [[Lipopolysaccharides results in increased expression of and results in increased activity of PLA2G6 protein] which results in increased susceptibility to Calcium] (PMID 21178110)
- [Lipopolysaccharides results in increased expression of and results in increased activity of PLA2G6 protein] which results in increased susceptibility to Calcium (PMID 21178110)
- PNOC protein results in decreased abundance of Calcium (PMID 21039959)
- [Calcium results in increased activity of PON1 protein] which affects the susceptibility to O,O-diethyl O-3,5,6-trichloro-2-pyridyl phosphate (PMID 27132127)
- [Calcium results in increased activity of PON1 protein] which affects the susceptibility to oxamyl (PMID 27132127)
- [Calcium results in increased activity of PON1 protein] which results in decreased susceptibility to Aldicarb (PMID 27132127)
- [Calcium results in increased activity of PON1 protein] which results in decreased susceptibility to methylparaoxon (PMID 27132127)
- [Calcium results in increased activity of PON1 protein] which results in decreased susceptibility to Paraoxon (PMID 27132127)
- [Egtazic Acid co-treated with Calcium deficiency] results in increased expression of PPP1R15A mRNA (PMID 9878749)
- [Calcium co-treated with Calcitriol] affects the expression of PRDX6 mRNA (PMID 15913539)
- PRKCA protein results in increased susceptibility to Calcium (PMID 12388232)
- [Tretinoin co-treated with Calcium] results in increased activity of PRKCA protein (PMID 16114872)
- PRKD1 mutant form inhibits the reaction [Capsaicin results in increased uptake of Calcium] (PMID 15471852)
- RGS4 protein inhibits the reaction [PTAFR protein affects the localization of and affects the abundance of Calcium] (PMID 11297424)
- PTGER3 protein affects the reaction [Dinoprostone results in decreased transport of Calcium] (PMID 12535167)
- PTGER3 protein affects the reaction [ONO AE 248 results in decreased transport of Calcium] (PMID 12535167)
- Calcium deficiency inhibits the reaction [Serotonin results in increased expression of PTGS2 mRNA] (PMID 21262218)
- Calcium affects the reaction [Aluminum Compounds results in decreased expression of PTH mRNA] (PMID 16316325)
- Calcium affects the reaction [Aluminum Compounds results in decreased secretion of PTH protein] (PMID 16316325)
- Calcium affects the reaction [Calcitriol results in decreased expression of PTH mRNA] (PMID 16316325)
- Calcium affects the reaction [Calcitriol results in decreased secretion of PTH protein] (PMID 16316325)
- PTH protein results in decreased abundance of Calcium (PMID 17476578)
- Calcium affects the phosphorylation of and affects the activity of PTK2B protein (PMID 16877402)
- Calcium deficiency inhibits the reaction [Calcimycin results in increased activity of PYGL protein] (PMID 6430282)
- Glucose inhibits the reaction [[Phenylephrine co-treated with Calcium] results in increased activity of PYGL protein] (PMID 747652)
- [Phenylephrine co-treated with Calcium] results in increased activity of PYGL protein (PMID 747652)
- ML 7 inhibits the reaction [Calcium results in decreased secretion of REN protein] (PMID 9618396)
- Dantrolene inhibits the reaction [Caffeine promotes the reaction [RYR2 protein results in increased secretion of Calcium]] (PMID 12887973)
- SELENOT protein affects the abundance of Calcium (PMID 18198219)
- Thapsigargin promotes the reaction [SELENOT protein affects the abundance of Calcium] (PMID 18198219)
- Calcium affects the reaction [Zinc results in increased activity of SLC12A5 protein] (PMID 22441041)
- SLC24A2 protein results in increased uptake of Calcium (PMID 14660663)
- Calcium deficiency inhibits the reaction [2,3-dinitrophenol results in increased activity of SLC2A1 protein] (PMID 10970766)
- Calcium deficiency inhibits the reaction [Arsenates results in increased activity of SLC2A1 protein] (PMID 10970766)
- Calcium deficiency inhibits the reaction [Azides results in increased activity of SLC2A1 protein] (PMID 10970766)
- [Chloroquine results in increased abundance of Calcium] which affects the localization of SLC2A4 protein (PMID 27160165)
- [[Chloroquine results in increased abundance of Calcium] which affects the localization of SLC2A4 protein] which results in increased uptake of Glucose (PMID 27160165)
- [Calcium co-treated with Calcitriol] affects the expression of SLC30A1 mRNA (PMID 15913539)
- 2-(2-(4-(4-nitrobenzyloxy)phenyl)ethyl)isothiourea methanesulfonate inhibits the reaction [SLC8A1 protein results in increased transport of Calcium] (PMID 18822394)
- SLC8A1 protein results in increased transport of Calcium (PMID 18822394)
- SLC8A2 protein results in increased uptake of Calcium (PMID 14660663)
- SLC8A3 protein results in increased transport of Calcium (PMID 17585341)
- SLC8A3 protein results in increased uptake of Calcium (PMID 14660663)
- 3-methylsulfonyl-4-piperidinobenzoyl guanidine inhibits the reaction [[Phenylephrine results in increased activity of SLC9A1 protein] which results in increased transport of Calcium] (PMID 16236312)
- [Phenylephrine results in increased activity of SLC9A1 protein] which results in increased transport of Calcium (PMID 16236312)
- omega-Conotoxin GVIA inhibits the reaction [SNCA protein results in increased uptake of Calcium] (PMID 17179863)
- SNCA protein results in increased uptake of Calcium (PMID 17179863)
- Calcium affects the reaction [sodium arsenite results in decreased activity of SOD1 protein] (PMID 24184500)
- [Calcium co-treated with Zinc] affects the reaction [monoisoamyl-2,3-dimercaptosuccinate affects the reaction [sodium arsenite results in decreased activity of SOD1 protein]] (PMID 24184500)
- [Calcium co-treated with Zinc] affects the reaction [sodium arsenite results in decreased activity of SOD1 protein] (PMID 24184500)
- SOD1 protein modified form results in increased transport of Calcium (PMID 28085149)
- SOD1 protein results in increased transport of Calcium (PMID 28085149)
- [Zinc co-treated with Iron co-treated with Calcium] inhibits the reaction [lead acetate results in decreased expression of SOD1 protein] (PMID 22534743)
- Calcium affects the reaction [sodium arsenite results in decreased activity of SOD2 protein] (PMID 24184500)
- [Calcium co-treated with Zinc] affects the reaction [monoisoamyl-2,3-dimercaptosuccinate affects the reaction [sodium arsenite results in decreased activity of SOD2 protein]] (PMID 24184500)
- [Calcium co-treated with Zinc] affects the reaction [sodium arsenite results in decreased activity of SOD2 protein] (PMID 24184500)
- [Zinc co-treated with Iron co-treated with Calcium] inhibits the reaction [lead acetate results in decreased expression of SOD2 protein] (PMID 22534743)
- SP7 protein affects the secretion of Calcium (PMID 19064586)
- ((1S)-1-((((1S)-1-benzyl-3-cyclopropylamino-2,3-di-oxopropyl)amino)carbonyl)-3-methylbutyl)carbamic acid 5-methoxy-3-oxapentyl ester inhibits the reaction [Calcium results in increased cleavage of SPTAN1 protein] (PMID 17069801)
- Edetic Acid inhibits the reaction [Calcium results in increased cleavage of SPTAN1 protein] (PMID 17069801)
- N-(4-fluorophenylsulfonyl)-L-valyl-L-leucinal inhibits the reaction [Calcium results in increased cleavage of SPTAN1 protein] (PMID 17069801)
- STIM1 protein promotes the reaction [Taurodeoxycholic Acid results in increased abundance of Calcium] (PMID 18342630)
- TGFB1 protein results in increased uptake of Calcium (PMID 17090780)
- [allicin binds to and results in increased activity of TRPA1 protein] which results in increased transport of Calcium (PMID 20086034)
- [allyl isothiocyanate binds to and results in increased activity of TRPA1 protein] which results in increased transport of Calcium (PMID 20086034)
- Calcium affects the reaction [Capsaicin inhibits the reaction [TRPA1 protein affects the susceptibility to mustard oil]] (PMID 17590514)
- [cyclohexyl carbamic acid 3'-carbamoylbiphenyl-3-yl ester co-treated with TRPA1 protein] results in increased uptake of Calcium (PMID 17314320)
- TRPA1 affects the reaction [AM 1241 results in increased abundance of Calcium] (PMID 18234885)
- TRPA1 promotes the reaction [(3R)-((2,3-dihydro-5-methyl-3-((4-morpholinyl)methyl)pyrrolo-(1,2,3-de)-1,4-benzoxazin-6-yl)(1-naphthalenyl))methanone results in increased abundance of Calcium] (PMID 18234885)
- TRPA1 promotes the reaction [mustard oil results in increased abundance of Calcium] (PMID 18234885)
- TRPC1 protein results in increased transport of Calcium (PMID 18822394)
- TRPC1 protein results in increased uptake of Calcium (PMID 17174323)
- 1-(2-(3-(4-methoxyphenyl)propoxy)-4-methoxyphenylethyl)-1H-imidazole inhibits the reaction [[Phenylephrine results in increased expression of TRPC3 protein] which results in increased transport of Calcium] (PMID 19244478)
- [Phenylephrine results in increased expression of TRPC3 protein] which results in increased transport of Calcium (PMID 19244478)
- TRPC3 protein affects the transport of Calcium (PMID 15672411)
- TRPC3 protein promotes the reaction [1-oleoyl-2-acetoyl-sn-glycerol results in increased transport of Calcium] (PMID 15672411)
- TRPC3 protein promotes the reaction [Phenylephrine results in increased transport of Calcium] (PMID 15672411)
- TRPC3 protein promotes the reaction [Thapsigargin results in increased transport of Calcium] (PMID 15672411)
- TRPC3 protein results in increased transport of Calcium (PMID 18822394)
- 1-(2-(3-(4-methoxyphenyl)propoxy)-4-methoxyphenylethyl)-1H-imidazole inhibits the reaction [1-oleoyl-2-acetoyl-sn-glycerol promotes the reaction [TRPC6 protein results in increased uptake of Calcium]] (PMID 11535132)
- 1-(2-(3-(4-methoxyphenyl)propoxy)-4-methoxyphenylethyl)-1H-imidazole inhibits the reaction [Acetylcholine promotes the reaction [TRPC6 protein results in increased uptake of Calcium]] (PMID 11535132)
- 1,2-dioctanoylglycerol promotes the reaction [TRPC6 protein results in increased uptake of Calcium] (PMID 11535132)
- 1-oleoyl-2-acetoyl-sn-glycerol promotes the reaction [Acetylcholine promotes the reaction [TRPC6 protein results in increased uptake of Calcium]] (PMID 11535132)
- 1-oleoyl-2-acetoyl-sn-glycerol promotes the reaction [TRPC6 protein results in increased uptake of Calcium] (PMID 11535132)
- 2-aminoethyl diphenylborinate inhibits the reaction [Acetylcholine promotes the reaction [TRPC6 protein results in increased uptake of Calcium]] (PMID 11535132)
- 2-aminoethyl diphenylborinate inhibits the reaction [Thapsigargin promotes the reaction [TRPC6 protein results in increased uptake of Calcium]] (PMID 11535132)
- Acetylcholine promotes the reaction [TRPC6 protein results in increased uptake of Calcium] (PMID 11535132)
- Flufenamic Acid inhibits the reaction [1-oleoyl-2-acetoyl-sn-glycerol promotes the reaction [TRPC6 protein results in increased uptake of Calcium]] (PMID 11535132)
- Thapsigargin promotes the reaction [TRPC6 protein results in increased uptake of Calcium] (PMID 11535132)
- TRPC6 protein affects the transport of Calcium (PMID 15672411)
- TRPC6 protein promotes the reaction [1-oleoyl-2-acetoyl-sn-glycerol results in increased transport of Calcium] (PMID 15672411)
- TRPC6 protein promotes the reaction [Phenylephrine results in increased transport of Calcium] (PMID 15672411)
- TRPC6 protein results in increased transport of Calcium (PMID 18822394)
- TRPC6 protein results in increased uptake of Calcium (PMID 11535132)
- Adenosine Diphosphate Ribose promotes the reaction [TRPM2 protein results in increased transport of Calcium] (PMID 21900507)
- Calcium affects the reaction [Hydrogen Peroxide promotes the reaction [TRPM2 protein results in increased transport of Calcium]] (PMID 21900507)
- Clotrimazole inhibits the reaction [Adenosine Diphosphate Ribose promotes the reaction [TRPM2 protein results in increased transport of Calcium]] (PMID 21900507)
- Flufenamic Acid inhibits the reaction [Adenosine Diphosphate Ribose promotes the reaction [TRPM2 protein results in increased transport of Calcium]] (PMID 21900507)
- Hydrogen Peroxide promotes the reaction [TRPM2 protein results in increased transport of Calcium] (PMID 21900507)
- TRPM2 protein results in increased transport of Calcium (PMID 21900507)
- Calcium binds to and results in increased activity of TRPM4 protein (PMID 16966582)
- TRPM8 protein affects the transport of Calcium (PMID 19363131)
- 3-(4-t-butylphenyl)-N-(2,3-dihydrobenzo(b)(1,4)dioxin-6-yl)acrylamide inhibits the reaction [anandamide promotes the reaction [TRPV1 protein results in increased uptake of Calcium]] (PMID 15615864)
- 3-(4-t-butylphenyl)-N-(2,3-dihydrobenzo(b)(1,4)dioxin-6-yl)acrylamide inhibits the reaction [arachidonyl dopamine promotes the reaction [TRPV1 protein results in increased uptake of Calcium]] (PMID 15615864)
- 3-(4-t-butylphenyl)-N-(2,3-dihydrobenzo(b)(1,4)dioxin-6-yl)acrylamide inhibits the reaction [N-oleoyldopamine promotes the reaction [TRPV1 protein results in increased uptake of Calcium]] (PMID 15615864)
- Amitriptyline inhibits the reaction [[Capsaicin results in increased activity of TRPV1 protein] which results in increased uptake of Calcium] (PMID 23264033)
- Butyrates promotes the reaction [[Capsaicin results in increased activity of TRPV1 protein] which results in increased uptake of Calcium] (PMID 15471852)
- Cadmium inhibits the reaction [[Capsaicin results in increased activity of TRPV1 protein] which results in increased uptake of Calcium] (PMID 23264033)
- Calcium affects the reaction [Capsaicin inhibits the reaction [TRPV1 protein affects the susceptibility to Capsaicin]] (PMID 17590514)
- Calcium affects the reaction [mustard oil inhibits the reaction [TRPV1 protein affects the susceptibility to Capsaicin]] (PMID 17590514)
- [Capsaicin results in increased activity of TRPV1 protein] which results in increased transport of Calcium (PMID 16901936)
- [Capsaicin results in increased activity of TRPV1 protein] which results in increased uptake of Calcium (PMID 15471852, 23264033)
- [Capsaicin results in increased activity of TRPV1] which results in increased uptake of Calcium (PMID 12886029)
- capsazepine inhibits the reaction [[Formaldehyde results in increased activity of TRPV1 protein] which results in increased abundance of Calcium] (PMID 19847360)
- capsazepine inhibits the reaction [[Melitten results in increased activity of TRPV1 protein] which results in increased transport of Calcium] (PMID 21453681)
- Cobalt inhibits the reaction [[Capsaicin results in increased activity of TRPV1 protein] which results in increased uptake of Calcium] (PMID 23264033)
- Copper inhibits the reaction [[Capsaicin results in increased activity of TRPV1 protein] which results in increased uptake of Calcium] (PMID 23264033)
- [Formaldehyde results in increased activity of TRPV1 protein] which results in increased abundance of Calcium (PMID 19847360)
- Indomethacin inhibits the reaction [[Melitten results in increased activity of TRPV1 protein] which results in increased transport of Calcium] (PMID 21453681)
- Lidocaine promotes the reaction [TRPV1 protein results in increased abundance of Calcium] (PMID 18172555)
- Masoprocol inhibits the reaction [[Melitten results in increased activity of TRPV1 protein] which results in increased transport of Calcium] (PMID 21453681)
- [Melitten results in increased activity of TRPV1 protein] which results in increased transport of Calcium (PMID 21453681)
- N-(2-(4-bromocinnamylamino)ethyl)-5-isoquinolinesulfonamide inhibits the reaction [[Melitten results in increased activity of TRPV1 protein] which results in increased transport of Calcium] (PMID 21453681)
- Nickel inhibits the reaction [[Capsaicin results in increased activity of TRPV1 protein] which results in increased uptake of Calcium] (PMID 23264033)
- Ruthenium Red inhibits the reaction [[Capsaicin results in increased activity of TRPV1 protein] which results in increased uptake of Calcium] (PMID 23264033)
- Serotonin promotes the reaction [[Capsaicin results in increased activity of TRPV1 protein] which results in increased transport of Calcium] (PMID 16901936)
- TRPV1 protein results in increased import of Calcium (PMID 18331834)
- [carvacrol binds to and results in increased activity of TRPV3 protein] which results in increased transport of Calcium (PMID 20086034)
- [carvacrol results in increased activity of TRPV3 protein] which results in increased transport of Calcium (PMID 16617338)
- [Eugenol binds to and results in increased activity of TRPV3 protein] which results in increased transport of Calcium (PMID 20086034)
- Ruthenium Red inhibits the reaction [[carvacrol binds to and results in increased activity of TRPV3 protein] which results in increased transport of Calcium] (PMID 20086034)
- [Calcium co-treated with Calcitriol] affects the expression of UBE2G1 mRNA (PMID 15913539)
- astressin inhibits the reaction [UCN protein inhibits the reaction [Thapsigargin results in increased uptake of Calcium]] (PMID 17885217)
- UCN protein inhibits the reaction [Thapsigargin results in increased uptake of Calcium] (PMID 17885217)
- [Calcium co-treated with Calcitriol] affects the expression of VDAC1 mRNA (PMID 15913539)
- Calcium affects the reaction [diphenylditelluride results in increased phosphorylation of VIM protein] (PMID 21879721)
- VIP protein results in decreased abundance of Calcium (PMID 21039959)

Effects on cell and tissue processes:
- 1-naphthylacetylspermine inhibits the reaction [TNF protein promotes the reaction [alpha-Amino-3-hydroxy-5-methyl-4-isoxazolepropionic Acid promotes the reaction [Calcium results in increased activation of cysteine-type endopeptidase activity]]], in Purkinje Cells (PMID 21276434)
- alpha-Amino-3-hydroxy-5-methyl-4-isoxazolepropionic Acid promotes the reaction [Calcium results in increased activation of cysteine-type endopeptidase activity], in Purkinje Cells (PMID 21276434)
- Calcium results in increased activation of cysteine-type endopeptidase activity, in Purkinje Cells (PMID 21276434)
- TNF protein promotes the reaction [alpha-Amino-3-hydroxy-5-methyl-4-isoxazolepropionic Acid promotes the reaction [Calcium results in increased activation of cysteine-type endopeptidase activity]], in Purkinje Cells (PMID 21276434)
- [Calcium co-treated with Magnesium] results in increased apoptotic DNA fragmentation, in Liver, Cell Nucleus (PMID 1649056)
- Calcium results in decreased apoptotic DNA fragmentation, in Myocytes, Cardiac, Cells, Cultured (PMID 15345483)
- Spermidine inhibits the reaction [[Magnesium co-treated with Calcium] results in increased apoptotic DNA fragmentation], in Liver, Cell Nucleus (PMID 1649056)
- Spermine inhibits the reaction [[Magnesium co-treated with Calcium] results in increased apoptotic DNA fragmentation], in Liver, Cell Nucleus (PMID 1649056)
- xestospongin C inhibits the reaction [Calcium results in decreased apoptotic DNA fragmentation], in Myocytes, Cardiac, Cells, Cultured (PMID 15345483)
- Calcium affects the reaction [arsenite results in increased apoptotic process], in Cerebellum, Neurons, Cells, Cultured (PMID 12803490)
- Calcium affects the reaction [Norepinephrine results in increased apoptotic process], in Heart Ventricles, Myocytes, Cardiac, Cells, Cultured (PMID 9751683)
- Calcium results in decreased apoptotic process, in Myocytes, Cardiac, Cells, Cultured (PMID 15345483)
- [Calcium results in increased activity of CAPN2 protein] which results in increased apoptotic process, in Heart Ventricles, Myocardium, Myocytes, Cardiac (PMID 21268078)
- Calcium results in increased apoptotic process, in Ovary, Epithelium, Cells, Cultured (PMID 10963052)
- Calcium results in increased apoptotic process, in Hepatocytes, Cells, Cultured (PMID 11937779)
- Cycloheximide inhibits the reaction [Calcium results in increased apoptotic process], in Ovary, Epithelium, Cells, Cultured (PMID 10963052)
- Dactinomycin inhibits the reaction [Calcium results in increased apoptotic process], in Ovary, Epithelium, Cells, Cultured (PMID 10963052)
- Diltiazem inhibits the reaction [Calcium results in increased apoptotic process], in Hepatocytes, Cells, Cultured (PMID 11937779)
- xestospongin C inhibits the reaction [Calcium results in decreased apoptotic process], in Myocytes, Cardiac, Cells, Cultured (PMID 15345483)
- [1,3,5,6-tetrahydroxyxanthone results in decreased calcium ion homeostasis] which results in decreased abundance of Calcium, in Urine (PMID 31377058)
- Alendronate inhibits the reaction [[Methylprednisolone results in decreased calcium ion homeostasis] which results in increased abundance of Calcium], in Serum (PMID 30291735)
- [Arsenic Trioxide results in decreased calcium ion homeostasis] which results in increased abundance of Calcium, in Heart (PMID 28494415)
- Atorvastatin inhibits the reaction [[Dexamethasone affects calcium ion homeostasis] which results in decreased abundance of Calcium], in Serum (PMID 38971901)
- Atropine inhibits the reaction [[Dichlorvos affects calcium ion homeostasis] which results in increased abundance of Calcium], in Liver (PMID 39733793)
- [Botulinum Toxins, Type A affects calcium ion homeostasis] which results in increased abundance of Calcium, in Serum (PMID 29739252)
- Calcifediol inhibits the reaction [[Theophylline results in decreased calcium ion homeostasis] which results in increased abundance of Calcium], in Urine (PMID 26851681)
- [Dexamethasone affects calcium ion homeostasis] which results in decreased abundance of Calcium, in Serum (PMID 38971901)
- Dexamethasone promotes the reaction [[[Lithium co-treated with Pilocarpine] affects calcium ion homeostasis] which results in decreased abundance of Calcium], in Serum (PMID 35595036)
- Dexamethasone promotes the reaction [[[Lithium co-treated with Pilocarpine] affects calcium ion homeostasis] which results in increased abundance of Calcium], in Hippocampus (PMID 35595036)
- [Dichlorvos affects calcium ion homeostasis] which results in increased abundance of Calcium, in Liver (PMID 39733793)
- Dietary Fats promotes the reaction [[Permethrin affects calcium ion homeostasis] which results in increased abundance of Calcium], in Plasma (PMID 34224971)
- Eugenol inhibits the reaction [[Arsenic Trioxide results in decreased calcium ion homeostasis] which results in increased abundance of Calcium], in Heart (PMID 28494415)
- [gelsenicine affects calcium ion homeostasis] which results in decreased abundance of Calcium, in Serum (PMID 35018838)
- [[Glutamine co-treated with Glycine] affects calcium ion homeostasis] which results in increased uptake of Calcium, in Cerebral Cortex, Neurons, Cells, Cultured (PMID 36738894)
- [Glyphosate results in decreased calcium ion homeostasis] which results in decreased abundance of Calcium, in Urine (PMID 32145347)
- [Glyphosate results in decreased calcium ion homeostasis] which results in increased abundance of Calcium, in Plasma (PMID 32145347)
- Hesperidin inhibits the reaction [[Dichlorvos affects calcium ion homeostasis] which results in increased abundance of Calcium], in Liver (PMID 39733793)
- [Hydrochlorothiazide results in decreased calcium ion homeostasis] which results in decreased abundance of Calcium, in Urine (PMID 31377058)
